GPD2, glycerol-3-phosphate dehydrogenase 2 (mitochondrial) (Macaca mulatta)
============================================================

Lipid-related gene in the LIPID MAPS Proteome Database (LMP014177). Gene ID 697192. UniProt F7CJI8.

Map Location: chromosome:12
EC Number: 1.1.5.3
Catalytic Activity: sn-glycerol 3-phosphate + a quinone = glycerone phosphate + a quinol.
Cofactor: Note=FAD. ;
Similarity: Belongs to the FAD-dependent glycerol-3-phosphate dehydrogenase family.
KEGG pathways: Glycerophospholipid metabolism
GO function: calcium ion binding (IEA); sn-glycerol-3-phosphate:ubiquinone-8 oxidoreductase activity (IEA)
GO process: glycerol-3-phosphate metabolic process (IEA)
GO component: glycerol-3-phosphate dehydrogenase complex (IEA)
Domains: EF-Hand 1, calcium-binding site; EF-hand domain; EF-hand domain pair; FAD dependent oxidoreductase; FAD-dependent glycerol-3-phosphate dehydrogenase